TAF10 (TAF10 RNA polymerase II, TATA box binding protein (TBP)-associated factor, 30kDa)
Signalling relations curated in SPIKE. Organism: Homo sapiens.

Member of: PCAF (complex); TFTC (complex); STAGA (complex)
Upstream: SETD7 activates (+) TAF10 by methylation [Kouskouti 2004, PMID 15099517]
Interacts with: SETD7 [PMID 16415881]; TRRAP (Y2H) [PMID 17145710]; BRCA1 (Y2H) [PMID 17145710]; ATXN7 (Y2H) [PMID 15115762, 17145710]; FTL (IP) [PMID 16169070]